Relations of Homo sapiens TRIM43B in Comparative Toxicogenomics Database, through Pathway Commons

TRIM43B is affected by 17beta-estradiol [PMID 23019147]; benzo[a]pyrene [PMID 27901495]; ethylparaben [PMID 37690743]; genistein [PMID 23019147]; methylmercury chloride [PMID 28001369].